High-throughput cluster 103
Organism: Saccharomyces cerevisiae S288C
Source: YHTP2008, clusters from affinity purification and mass spectrometry

Subunits:
- SEC62
- SEC63
- SEC66
- SEC72

Related known complex: Sec62-63 complex